Thermodynamics of the reactions of 3-dehydroquinate synthase (EC 4.6.1.3), NIST TECRDB

2-dehydro-3-deoxy-D-arabino-heptonate 7-phosphate(aq) = 3-dehydroquinate(aq) + orthophosphate(aq)
  02TEW/HAW Method: calorimetry.
  - T 298.15 K, pH 7.46, I 0.07 M, rating A
3-dehydroquinate(aq) = 3-dehydroshikimate(aq) + H2O(l)
  02TEW/HAW Method: chromatography.
  - K' 4.6, T 298.15 K, pH 7.5, I 0.065 M, rating A